4-methylene-2-octyl-5-oxofuran-3-carboxylic acid
Mus musculus, Comparative Toxicogenomics Database, MeSH C406734

4-methylene-2-octyl-5-oxofuran-3-carboxylic acid results in decreased expression of mRNA:
- Cebpa, Fasn, Pparg (PMID 15707987)

4-methylene-2-octyl-5-oxofuran-3-carboxylic acid results in decreased activity of protein:
- Fasn (PMID 14736702)

4-methylene-2-octyl-5-oxofuran-3-carboxylic acid affects the expression of protein:
- Fos (PMID 12724522)

Interactions in context:
- 4-methylene-2-octyl-5-oxofuran-3-carboxylic acid inhibits the reaction [TGFB1 protein results in decreased expression of CD80 protein] (PMID 30930231)
- 4-methylene-2-octyl-5-oxofuran-3-carboxylic acid inhibits the reaction [TGFB1 protein results in decreased expression of CD86 protein] (PMID 30930231)
- 4-methylene-2-octyl-5-oxofuran-3-carboxylic acid inhibits the reaction [TGFB1 protein results in increased secretion of IL10 protein] (PMID 30930231)
- [4-methylene-2-octyl-5-oxofuran-3-carboxylic acid co-treated with TGFB1 protein] results in increased secretion of IL18 protein (PMID 30930231)
- 4-methylene-2-octyl-5-oxofuran-3-carboxylic acid inhibits the reaction [TGFB1 protein results in decreased secretion of IL1B protein] (PMID 30930231)
- [4-methylene-2-octyl-5-oxofuran-3-carboxylic acid co-treated with TGFB1 protein] results in decreased secretion of IL6 protein (PMID 30930231)
- 4-methylene-2-octyl-5-oxofuran-3-carboxylic acid inhibits the reaction [TGFB1 protein results in increased expression of MMP2 protein] (PMID 30930231)
- 4-methylene-2-octyl-5-oxofuran-3-carboxylic acid inhibits the reaction [TGFB1 protein results in increased expression of MMP9 protein] (PMID 30930231)
- 4-methylene-2-octyl-5-oxofuran-3-carboxylic acid inhibits the reaction [TGFB1 protein results in increased expression of MRC1 protein] (PMID 30930231)
- 4-methylene-2-octyl-5-oxofuran-3-carboxylic acid inhibits the reaction [TGFB1 protein results in decreased expression of and affects the localization of STAT1 protein] (PMID 30930231)
- 4-methylene-2-octyl-5-oxofuran-3-carboxylic acid inhibits the reaction [TGFB1 protein results in decreased secretion of TNF protein] (PMID 30930231)
- 4-methylene-2-octyl-5-oxofuran-3-carboxylic acid inhibits the reaction [TGFB1 protein results in increased expression of VEGFA protein] (PMID 30930231)

Effects on cell and tissue processes:
- 4-methylene-2-octyl-5-oxofuran-3-carboxylic acid inhibits the reaction [TGFB1 protein results in increased lipid droplet formation], in RAW 264.7 Cells (PMID 30930231)
- 4-methylene-2-octyl-5-oxofuran-3-carboxylic acid inhibits the reaction [TGFB1 protein results in decreased nitric oxide biosynthetic process], in RAW 264.7 Cells (PMID 30930231)
- 4-methylene-2-octyl-5-oxofuran-3-carboxylic acid inhibits the reaction [TGFB1 protein results in decreased reactive oxygen species biosynthetic process], in RAW 264.7 Cells (PMID 30930231)
